Caption: This scheme summarizes starvation-related changes of insulin/TOR pathway components and JH synthesis. Molecules in red color are down-regulated (↓), while those in green are upregulated (↑). Previous experiments established the involvement of phosphoinositide 3-kinase (PI3K) and TOR in the transduction of insulin signaling in the CA . Astarvation-dependent decrease of insulin results in an increase of FOXO signaling that promotes activation of transcription of insulin receptor (INSr) and 4E-binding protein (4EBP). Transcripts levels for FOXO increase and mRNAs for JHAMT and TOR decrease. JH synthesis decrease, while increases of 4EBP inhibit translation and increases of INSr enhance insulin sensitivity.
Paper: Starvation Increases Insulin Sensitivity and Reduces Juvenile Hormone Synthesis in Mosquitoes. Meritxell Perez-Hedo, et al. PLoS One. 2014;9(1):e86183. PMC3906049, F7
Pathway figure: Starvation Increases Insulin Sensitivity and Reduces Juvenile Hormone Synthesis in Mosquitoes
